N-octadecanoylsphing-4-enine (cpd40339) in ModelSEED biochemistry

formula C36H71NO3, charge 0; SMILES CCCCCCCCCCCCC/C=C/[C@@H](O)[C@H](CO)NC(=O)CCCCCCCCCCCCCCCCC; InChIKey VODZWWMEJITOND-NXCSZAMKSA-N

Synonyms: C18 Cer; Cer(d18:1/18:0); Ceramide (d18:1/18:0); N-(octadecanoyl)ceramide; N-(octadecanoyl)sphing-4-enine; N-(stearoyl)ceramide; N-[(2S,3R,4E)-1,3-dihydroxyoctadec-4-en-2-yl]octadecanamide; N-stearoylsphing-4-enine

ChEBI 72961

Formed in:
- Sphingoid + strcoa <=> CoA + H+ + N-octadecanoylsphing-4-enine (rxn50537)
- H2O + N-(octadecanoyl)-sphing-4-enine-1-phosphocholine => H+ + Phosphocholine + N-octadecanoylsphing-4-enine (rxn53675)
- H2O + beta-D-glucosyl-(1<->1)-N-octadecanoylsphing-4-enine <=> D-Glucose + N-octadecanoylsphing-4-enine (rxn54637)
- H2O + beta-D-galactosyl-(1<->1')-N-octadecanoylsphing-4-enine <=> Galactose + N-octadecanoylsphing-4-enine (rxn54639)
- Cholesterol + beta-D-glucosyl-(1<->1)-N-octadecanoylsphing-4-enine <=> Cholesteryl-beta-D-glucoside + N-octadecanoylsphing-4-enine (rxn56895)
Consumed in:
- H2O + N-octadecanoylsphing-4-enine <=> Sphingoid + ocdca (rxn51358)